Reaction: mTOR_Raptor_FKBP38_RhebGTP <-> mTOR_Raptor + FKBP38_RhebGTP (SABIO-RK)

Homo sapiens: enzyme, FKBP8 (Q14318), RHEB (Q15382), MTOR (P42345), RPTOR (Q8N122), MTOR (P42345), RPTOR (Q8N122), FKBP8 (Q14318), RHEB (Q15382). Source: Quantification of the effect of amino acids on an integrated mTOR and insulin signaling pathway (PMID 19756306).
  - mTOR_Raptor_FKBP38_RhebGTP => mTOR_Raptor + FKBP38_RhebGTP